UMP biosynthesis via de novo pathway in Salmonella enteritidis PT4 (strain P125109)

Class: Pyrimidine metabolism

Sub-pathway: (S)-dihydroorotate from bicarbonate
Step 2 of 3: Aspartate carbamoyltransferase catalytic subunit, gene pyrB (SEN4211), UniProt B5R1I6, EC 2.1.3.2
  carbamoyl phosphate + L-aspartate = N-carbamoyl-L-aspartate + phosphate + H(+) [RHEA:20013]
  Function: Catalyzes the condensation of carbamoyl phosphate and aspartate to form carbamoyl aspartate and inorganic phosphate, the committed step in the de novo pyrimidine nucleotide biosynthesis pathway.
  Evidence for the pathway: by sequence model
Step 3 of 3: Dihydroorotase, gene pyrC (SEN1885), UniProt B5QY02, EC 3.5.2.3
  (S)-dihydroorotate + H2O = N-carbamoyl-L-aspartate + H(+) [RHEA:24296]
  Cofactors: Zn(2+)
  Function: Catalyzes the reversible cyclization of carbamoyl aspartate to dihydroorotate.
  Evidence for the pathway: by sequence model

Sub-pathway: orotate from (S)-dihydroorotate (quinone route)
Step 1 of 1: Dihydroorotate dehydrogenase (quinone), gene pyrD (SEN0923), UniProt B5QZE8, EC 1.3.5.2
  (S)-dihydroorotate + a quinone = orotate + a quinol [RHEA:30187]
  Cofactors: FMN
  Location: Cell membrane; Peripheral membrane protein
  Evidence for the pathway: by sequence model

Sub-pathway: UMP from orotate
Step 1 of 2: Orotate phosphoribosyltransferase, gene pyrE (SEN3555), UniProt B5R5G6, EC 2.4.2.10
  orotidine 5'-phosphate + diphosphate = orotate + 5-phospho-alpha-D-ribose 1-diphosphate [RHEA:10380]
  Cofactors: Mg(2+)
  Evidence for the pathway: by sequence model
Step 2 of 2: Orotidine 5'-phosphate decarboxylase, gene pyrF (SEN1326), UniProt B5R486, EC 4.1.1.23
  orotidine 5'-phosphate + H(+) = UMP + CO2 [RHEA:11596]
  Evidence for the pathway: by sequence model
